Caption: Daily differences in the response to LPS induced septic-shock. Intraperitoneal LPS administration acts through TLR4 on macrophages which can secrete cytokines to circulation, especially TNF-α; with higher levels of it after injection at ZT11 compared to ZT19 and also in animals subjected to CJL. Additionally, either LPS or cytokines can signal to the central nervous system through LPS or cytokine receptors present in the brain-blood barrier or through receptors present in the vagus nerve. This signaling can be responsible for hypothalamic activation (studied as cFos inmunoreactive cells), which again is higher at ZT11. Finally, this activation may induce the hypothermic response that is differential at ZT11 compared to ZT19, and again deeper in those mice kept in CJL conditions. Interestingly, TNFR1 KO mice did not show daily differences in the mortality rate, hypothermia levels and hypothalamic activation, which demonstrates that TNF-α signaling pathway is related to the septic daily response.
Paper: Differential Thermoregulatory and Inflammatory Patterns in the Circadian Response to LPS-Induced Septic Shock. Malena Lis Mul Fedele, et al. Front Cell Infect Microbiol. 2020;10:100. PMC7080817, F10
Pathway figure: Daily differences in the response to LPS induced septic-shock
